Pentose phosphate pathway in Lactococcus lactis subsp. lactis (strain IL1403) (Streptococcus lactis)

Class: Carbohydrate degradation

Sub-pathway: D-ribose 5-phosphate from D-ribulose 5-phosphate (non-oxidative stage)
Step 1 of 1: Ribose-5-phosphate isomerase A, gene rpiA (LL2233), UniProt Q9CDI7, EC 5.3.1.6
  aldehydo-D-ribose 5-phosphate = D-ribulose 5-phosphate [RHEA:14657]
  Evidence for the pathway: by sequence model

Sub-pathway: D-ribulose 5-phosphate from D-glucose 6-phosphate (oxidative stage)
Step 3 of 3: 6-phosphogluconate dehydrogenase, decarboxylating, gene gnd (LL0622), UniProt Q9CHU6, EC 1.1.1.44
  6-phospho-D-gluconate + NADP(+) = D-ribulose 5-phosphate + CO2 + NADPH [RHEA:10116]
  Evidence for the pathway: by similarity
